(2E)-Dodecenoyl-[acp] (cpd11469) in ModelSEED biochemistry

formula C23H41N2O8PRS, charge -2, mass 537.0; SMILES *[NH2+][C@@H](COP(=O)([O-])OCC(C)(C)[C@@H](O)C(=O)NCCC(=O)NCCSC(=O)/C=C/CCCCCCCCC)C(*)=O

Synonyms: Dodec-2-enoyl-ACPs; O-(S-2E-dodecenoylpantetheine-4'-phosphoryl)-L-serine residue; O-(S-2E-dodecenoylpantetheine-4'-phosphoryl)-L-serine(1-) residue; O-(S-trans-dodec-2-enoylpantetheine-4'-phosphoryl)-L-serine(1-) residue; a (2E)-dodec-2-enoyl-[acp]; a trans dodec-2-enoyl-[acp]; a trans dodec-2-enoyl-[acyl-carrier protein]; trans-Dodec-2-enoyl-[acp]

KEGG C05758; MetaCyc Dodec-2-enoyl-ACPs; ChEBI 78472; BiGG tddec2eACP

Formed in:
- NAD + Dodecanoyl-ACP <=> NADH + 2 H+ + (2E)-Dodecenoyl-[acp] (rxn05324, EC 1.3.1.9, 2.3.1.86)
- D-3-Hydroxydodecanoyl-[acp] <=> H2O + (2E)-Dodecenoyl-[acp] (rxn05331, EC 2.3.1.85, 2.3.1.86)
- NADP + Dodecanoyl-ACP <=> NADPH + 2 H+ + (2E)-Dodecenoyl-[acp] (rxn05355, EC 1.3.1.10, 1.3.1.39)
- 3-hydroxydodecanoyl-acp <=> H2O + (2E)-Dodecenoyl-[acp] (rxn12932)
- (3R)-hydroxydodecanoyl-[ACP] <=> H2O + (2E)-Dodecenoyl-[acp] (rxn51454)
Consumed in:
- (2E)-Dodecenoyl-[acp] <=> cis-dodec-3-enoyl-acp (rxn12308)
- (2E)-Dodecenoyl-[acp] <=> 2 H+ + 3Z-dodec-3-enoyl-ACPs (rxn43344)